Caption: Proposed nucleotide sugar metabolic pathway in Botrytis cinerea. Galf, galactofuranose; Galp, galactopyranose; GDP, guanosine diphosphate; GlcNAc, N‐acetyl‐d‐glucosamine; GPI, glycosylphosphatidylinositol; Man, mannose; P, phosphate; Rha, rhamnose; UDP, uridine diphosphate; UDP‐KDG, UDP‐4‐keto‐6‐deoxy‐glucose.
Paper: Genetic alteration of UDP‐rhamnose metabolism in Botrytis cinerea leads to the accumulation of UDP‐KDG that adversely affects development and pathogenicity. Liang Ma, et al. Mol Plant Pathol. 2017 Feb;18(2):263-275. PMC6638282, Figure 1
Pathway figure: Proposed nucleotide sugar metabolic pathway in Botrytis cinerea
